Organism: Homo sapiens

Subunits
Transcription factor E2F4 (E2F4, UniProt Q16254). Transcription activator that binds DNA cooperatively with DP proteins through the E2 recognition site, 5'-TTTC[CG]CGC-3' found in the promoter region of a number of genes whose products are involved in cell cycle regulation or in DNA replication. The DRTF1/E2F complex functions in the control of cell-cycle progression from G1 to S phase. E2F4 binds with high affinity to RBL1 and RBL2. In some instances can also bind RB1. Specifically required for multiciliate cell differentiation: together with MCIDAS and E2F5, binds and activate genes required for centriole biogenesis.
Protein lin-37 homolog (LIN37, UniProt Q96GY3)
Protein lin-52 homolog (LIN52, UniProt Q52LA3)
Protein lin-54 homolog (LIN54, UniProt Q6MZP7). Component of the DREAM complex, a multiprotein complex that can both act as a transcription activator or repressor depending on the context. In G0 phase, the complex binds to more than 800 promoters and is required for repression of E2F target genes. In S phase, the complex selectively binds to the promoters of G2/M genes whose products are required for mitosis and participates in their cell cycle dependent activation. In the complex, acts as a DNA-binding protein that binds the promoter of CDK1 in a sequence-specific manner.
Protein lin-9 homolog (LIN9, UniProt Q5TKA1). Acts as a tumor suppressor. Inhibits DNA synthesis. Its ability to inhibit oncogenic transformation is mediated through its association with RB1. Plays a role in the expression of genes required for the G1/S transition.
Histone-binding protein RBBP4 (RBBP4, UniProt Q09028). Core histone-binding subunit that may target chromatin assembly factors, chromatin remodeling factors and histone deacetylases to their histone substrates in a manner that is regulated by nucleosomal DNA. Component of several complexes which regulate chromatin metabolism. These include the chromatin assembly factor 1 (CAF-1) complex, which is required for chromatin assembly following DNA replication and DNA repair; the core histone deacetylase (HDAC) complex, which promotes histone deacetylation and consequent transcriptional repression; the nucleosome remodeling and histone deacetylase complex (the NuRD complex), which promotes transcriptional repression by histone deacetylation and nucleosome remodeling; the PRC2/EED-EZH2 complex, which promotes repression of homeotic genes during development; and the NURF (nucleosome remodeling factor) complex.
Retinoblastoma-like protein 2 (RBL2, UniProt Q08999). Key regulator of entry into cell division. Directly involved in heterochromatin formation by maintaining overall chromatin structure and, in particular, that of constitutive heterochromatin by stabilizing histone methylation. Recruits and targets histone methyltransferases SUV420H1 and SUV420H2, leading to epigenetic transcriptional repression. Controls histone H4 'Lys-20' trimethylation. Probably acts as a transcription repressor by recruiting chromatin-modifying enzymes to promoters. Potent inhibitor of E2F-mediated trans-activation, associates preferentially with E2F5. Binds to cyclins A and E. Binds to and may be involved in the transforming capacity of the adenovirus E1A protein. May act as a tumor suppressor.

Enzyme or complex: LINC complex, quiescent cells